RBMXL2: innate immunity interactions
Curated in InnateDB. Organism: Homo sapiens.

SREK1 physically interacts with RBMXL2 (physical interaction). pull down, PMID 14559993